MNXR180932: geranylgeranyl-chlorophyllide a reductase

Reaction: chlorophyll a + 3 NADP(+) = geranylgeranyl-Chlorophyllide a + 3 NADPH
Not balanced or not checked.

The same reaction in each source database:
- ModelSEED rxn35394 (geranylgeranyl-chlorophyllide a reductase; R_GGCHLDAR): 3 NADPH + 3 H+ + geranylgeranyl-Chlorophyllide a = 3 NADP + Chlorophyll a
